Variant: PAFAH1B1 mutation
KEGG variant 5048v1, Homo sapiens
Type: Loss of function
Gene: PAFAH1B1  platelet activating factor acetylhydrolase 1b regulatory subunit 1

Variations:
- mutations; OmimVar: 601545

Networks:
- Regulation of kinetochore-microtubule interactions (nt06515)
- Cytoskeleton in neurons (nt06541)

Diseases:
- Lissencephaly (H00268)

References:
- Lo Nigro C et al. Point mutations and an intragenic deletion in LIS1, the lissencephaly causative gene in isolated lissencephaly sequence and Miller-Dieker syndrome. Hum Mol Genet 6:157-64 (1997) PMID:9063735
